ACP3
Organism: Homo sapiens
Modification: dephosphorylation
Protein name: Prostatic acid phosphatase

Substrates and sites (the sources may list a subunit or partner of the modifying enzyme):
- ERBB2: Tyr1218 [HPRD; PMID 10851066, 11067847, 9705354]; Tyr1248 [HPRD; PMID 10851066, 11067847, 9705354]